Ortholog: protein lysine acetyltransferase
KEGG ortholog K22886
EC: 2.3.1.-

Functional classification:
KEGG Orthology (KO) > Not Included in Pathway or Brite > Unclassified: metabolism > Enzymes with EC numbers

Genes in model organisms:
Mycobacterium tuberculosis H37Rv: Rv0998

Cross-references:
COG: COG0664 COG1670

References:
Nambi S et al. cAMP-regulated protein lysine acetylases in mycobacteria. J Biol Chem 285:24313-23 (2010) doi:10.1074/jbc.M110.118398
